EC 5.1.1.10: amino-acid racemase (BRENDA) (part 4 of 4)
Reaction: an L-amino acid = a D-amino acid

pH optimum:
- 10; Latilactobacillus sakei [Kato 2018]
- 10 (assay at); Pseudomonas taetrolens [Matsui 2009]
- 6.5-7.5 (at 60°C, the highest activity is detected at around pH 6.5-7.5); Pyrococcus horikoshii [Kawakami 2017]
- 6.5-7.5 (at a temperature of 60°C, the highest activity is detected at around pH 6.5-7.5); Pyrococcus horikoshii [Kawakami 2017]
- 7 (assay at); Pyrococcus horikoshii, Glutamicibacter nicotianae, Achromobacter obae, Sinorhizobium medicae, Sinorhizobium meliloti, Janibacter sp. HTCC2649, Mesorhizobium opportunistum, Mycolicibacterium vanbaalenii, Brucella anthropi, Pseudomonas putida [Kawakami 2017, Payoungkiattikun 2015, Kuan 2018]
- 7-9; Aeromonas caviae [Inagaki 1984]
- 7.5 (assay at); Citreicella sp. SE45 [Payoungkiattikun 2015]
- 7.5-10; Pseudomonas putida [Soda 1969]
- 7.5-8.5; Pseudomonas putida [Soda 1971]
- 7.5-9; Aeromonas caviae [Inagaki 1987]
- 7.9 (assay at); Geobacillus kaustophilus [Sakai 2006]
- 8; Pseudomonas putida, Geobacillus kaustophilus [Asano 1988, Pozo-Dengra 2009b]
- 8 (assay at); Pyrococcus horikoshii, Brucella anthropi [Kawakami 2015, Payoungkiattikun 2015]
- 8 (optimal activity); Pseudomonas taetrolens [Matsui 2009]
- 8-9.5; Mus musculus [Strisovsky 2003]
- 8.5; Escherichia coli [Miyamoto 2017]
- 8.5 (assay at); Pseudomonas putida, Bacillus subtilis [Kino 2007, Miyamoto 2017]
- 9; Pseudomonas putida [Roise 1984]

pH range:
- 6-10 (over 80% of maximal activity within this range, about 40% at pH 4.0, and about 50% at pH 11.0); Pyrococcus horikoshii [Kawakami 2017]
- 6.5 (negligible activity below); Mus musculus [Strisovsky 2003]
- 7-10 (activity range, over 50% of maximal activity at pH 8.0-9.5, profile overview); Escherichia coli [Miyamoto 2017]
- 7.5-9.5 (activity range, profile overview); Bacillus subtilis [Miyamoto 2017]
- 8.5-10.5 (activity range, profile overview); Latilactobacillus sakei [Kato 2018]

Temperature optimum:
- 20 °C (assay at); Pseudomonas putida [Bechtold 2007]
- 25 °C (assay at); Geobacillus kaustophilus [Sakai 2006]
- 30 °C (assay at); Glutamicibacter nicotianae, Achromobacter obae, Sinorhizobium medicae, Sinorhizobium meliloti, Janibacter sp. HTCC2649, Mesorhizobium opportunistum, Mycolicibacterium vanbaalenii, Brucella anthropi, Citreicella sp. SE45, Pseudomonas putida [Payoungkiattikun 2015, Kuan 2018]
- 37 °C; Escherichia coli, Bacillus subtilis [Miyamoto 2017]
- 37 °C (assay at); Pseudomonas putida, Pseudomonas taetrolens [Kino 2007, Matsui 2009]
- 45 °C; Latilactobacillus sakei [Kato 2018]
- 50-60 °C; Pseudomonas putida [Asano 1988]
- 55 °C; Geobacillus kaustophilus [Pozo-Dengra 2009b]
- 60 °C; Aeromonas caviae [Inagaki 1987]
- 65 °C (maximum activity); Pseudomonas taetrolens [Matsui 2009]
- 80 °C (assay at); Pyrococcus horikoshii [Kawakami 2015, Kawakami 2017]
- 95 °C; Pyrococcus horikoshii [Kawakami 2017]
- 95 °C (or above); Pyrococcus horikoshii [Kawakami 2017]

Temperature range:
- 20-55 °C (activity range, profile overview); Latilactobacillus sakei [Kato 2018]
- 25-45 °C (activity range, RacX shows less than half of the activity at 37°C, almost inactive at 50°C, profile overview); Bacillus subtilis [Miyamoto 2017]
- 25-50 °C (activity range, activity increases from 25°C to 37°C and is highest at 37°C. Activity decreases from 40°C to 50°C, and is almost absent at 55°C, profile overview); Escherichia coli [Miyamoto 2017]
- 50-80 °C (the relative activities at 50°C and 80°C are 12% and 70%, respectively, as compared with that at 95°C); Pyrococcus horikoshii [Kawakami 2017]
- 50-95 °C (activity range, the relative activities at 50°C and 80°C are 12% and 70%, respectively, as compared with that at 95°C); Pyrococcus horikoshii [Kawakami 2017]

pH stability:
- 10 (at 50°C, 10 min, stable); Pseudomonas putida [Asano 1988]
- 6.5-8.5 (the enzyme shows little racemase activity below pH 6.5 and an increasing activity between pH 7.0-8.5 in 50 mM Tris-HCl buffer); Aplysia californica [Wang 2011]
- 7-11 (at 30°C, 1 h, stable); Pseudomonas putida [Asano 1988]

Thermal stability:
- 14-50 °C (the enzyme activity increases between 14-45°C and starts to decrease at 50°C for both the Ser and Asp conversion); Aplysia californica [Wang 2011]
- 50 °C (pH 10.0, 10 min, stable); Pseudomonas putida [Asano 1988]
- 60 °C (GkNSAAR shows a gradual loss of activity at preincubation temperatures over 60°C); Geobacillus kaustophilus [Pozo-Dengra 2009b]
- 60 °C (stable up to 60°C, pH 8.0, 10 min, in 0.1 M potassium phosphate); Aeromonas caviae [Inagaki 1987]
- 80 °C (enzyme retains its full activity after incubation at 80°C for at least 2 h in buffer pH 7-10); Pyrococcus horikoshii [Kawakami 2017]
- 80 °C (pH 10.0, 10 min, most of the activity is lost); Pseudomonas putida [Asano 1988]
- 80 °C (purified enzyme protein at 80°C for 2 h under various pH conditions, BAR shows no loss of activity at pHs ranging from pH 7.0 to pH 10.0. At pH 7.0, the enzyme retains its full activity, even after incubation at 80°C for 24 h); Pyrococcus horikoshii [Kawakami 2017]

Stability:
- buffer without organic content provides excellent stability at moderate temperatures (2035°C) while addition of 20% acetonitrile or methanol drastically reduces the half-life of the racemase; Pseudomonas putida [Bechtold 2007]

Storage:
- 0-5°C, 0.01 M potassium phosphate buffer, pH 7.0, 2 mM pyridoxal 5'-phosphate, 1 month, stable; Pseudomonas putida [Soda 1971]

Cloning:
- amino acid racemase of Pseudomonas putida DSM 3263 is overexpressed in Escherichia coli and delivered cell free extract with easily sufficient activity (2050 U/mg total protein) for application in an enzyme membrane reactor (EMR) setting; Pseudomonas putida [Bechtold 2007]
- enzyme is produced mainly as an inclusion body in Escherichia coli. In this study, expression of the recombinant protein into the soluble fraction is markedly improved by coexpression with chaperone molecules; Pyrococcus horikoshii [Kawakami 2017]
- expressed as a His-taged fusion protein; Geobacillus kaustophilus [Pozo-Dengra 2009a]
- expressed in Escherichia coli as a His-tagged fusion protein; Pseudomonas taetrolens [Matsui 2009]
- expressed in Escherichia coli BL21(DE3) cells; Aplysia californica [Wang 2011]
- expression in Escherichia coli; Pyrococcus horikoshii [Kawakami 2015]
- gene AAR, recombinant expression in Escherichia coli strain BL21(DE3), showing lower lysine racemase activity, protein AAR is highly insoluble in Escherichia coli; Lacticaseibacillus paracasei [Wang 2016]
- gene ABI14443, sequence comparisons, recombinant expression of codon-optimized His-tagged enzyme in Escherichia coli strain BL21, subcloning in Escherichia coli strain JM109; Brucella anthropi [Payoungkiattikun 2015]
- gene ACLR or Oant_4493, sequence comparisons, recombinant expression of codon-optimized His-tagged enzyme in Escherichia coli strain BL21, subcloning in Escherichia coli strain JM109; Brucella anthropi [Payoungkiattikun 2015]
- gene ACLR or Smed_5339, sequence comparisons, recombinant expression of codon-optimized His-tagged enzyme in Escherichia coli strain BL21, subcloning in Escherichia coli strain JM109; Sinorhizobium medicae [Payoungkiattikun 2015]
- gene ACLR, sequence comparisons, recombinant expression of codon-optimized His-tagged enzyme in Escherichia coli strain BL21, subcloning in Escherichia coli strain JM109; Achromobacter obae [Payoungkiattikun 2015]
- gene CSE45_2055, sequence comparisons, recombinant expression of codon-optimized His-tagged enzyme in Escherichia coli strain BL21, subcloning in Escherichia coli strain JM109; Glutamicibacter nicotianae, Citreicella sp. SE45 [Payoungkiattikun 2015]
- gene JNB_04915, sequence comparisons, recombinant expression of codon-optimized His-tagged enzyme in Escherichia coli strain BL21, subcloning in Escherichia coli strain JM109; Janibacter sp. HTCC2649 [Payoungkiattikun 2015]
- gene malY, DNA and amino acid sequence determination and analysis, genetic organization, sequence comparisons, recombinant expression of C-terminally His6-tagged wild-type and mutant enzymes in Escherichia coli strain BL21(DE3); Latilactobacillus sakei [Kato 2018]
- gene Mesop_2670, sequence comparisons, recombinant expression of codon-optimized His-tagged enzyme in Escherichia coli strain BL21, subcloning in Escherichia coli strain JM109; Mesorhizobium opportunistum [Payoungkiattikun 2015]
- gene Mvan_2918, sequence comparisons, recombinant expression of codon-optimized His-tagged enzyme in Escherichia coli strain BL21, subcloning in Escherichia coli strain JM109; Mycolicibacterium vanbaalenii [Payoungkiattikun 2015]
- gene racX, recombinant expression of C-terminally His-tagged enzyme in Escherichia coli strain BL21(DE3) pLysS; Bacillus subtilis [Miyamoto 2017]
- gene SM0020_01805, sequence comparisons, recombinant expression of codon-optimized His-tagged enzyme in Escherichia coli strain BL21, subcloning in Escherichia coli strain JM109; Sinorhizobium meliloti [Payoungkiattikun 2015]
- gene SMc02413, sequence comparisons, recombinant expression of codon-optimized His-tagged enzyme in Escherichia coli strain BL21, subcloning in Escherichia coli strain JM109; Sinorhizobium meliloti [Payoungkiattikun 2015]
- gene ygeA, recombinant expression of C-terminally His-tagged enzyme in Escherichia coli strain BL21(DE3) pLysS; Escherichia coli [Miyamoto 2017]
- over-expressed in Escherichia coli; Pseudomonas putida, Geobacillus kaustophilus [Wuerges 2009, Würges 2009, Pozo-Dengra 2009b]
- protein is expressed in Escherichia coli strain BL21; Geobacillus kaustophilus [Sakai 2006]
- recombinant BAR is cloned in Escherichia coli BL-21 as His-tagged BAR; Pseudomonas putida [Kino 2007]
- recombinant expression of enzyme BAR in inclusion bodies in Escherichia coli strain BL21(DE3), expression of the recombinant protein in the soluble fraction is markedly improved by co-expression with chaperone molecules, i.e. chaperone proteins DnaK-DnaJ-GrpE and GroEL-GroES, GroELGroES and Tig, and Tig, method optimization; Pyrococcus horikoshii [Kawakami 2017]
- recombinant overexpression of His6-tagged wild-type and mutant enzymes in Escherichia coli strain BL21 (DE3) and complementation of lysine or asparagine auxotroph strains (Escherichia coli lysine auxotrophic strain BCRC 51734 and asparagine auxotrophic strain CGSC 4813) recombinant expression of wild-type and mutant enzymes in Arabidopsis thaliana ecotype Columbia and Oryza sativa cv. Tainung 67 plants using the Agrobacterium tumefaciens strain EHA105 transformation system. The Bsar variant, Bsar-R174K, is useful as a selectable marker gene in Arabidopsis and rice that are susceptible to L-lysine and D-alanine. The transformation of Arabidopsis thalinana with Bsar or Bsar variants based on D-alanine selection reveals that Bsar-R174K has the greatest efficiency (2.40%), superior to kanamycin selection-based transformation (1.10%). L-lysine-based selection exhibits lower efficiency for Bsar-R174K (0.17%). The progenies of selected Bsar-R174K transgenic Arabidopsis thaliana plants reveals normal growth properties. Bsar-R174K mutant transgenic Oryza sativa is obtained on L-lysine medium with an efficiency of 0.9%, and the progenies of the transgenic rice show morphologically normal phenotypes comparable with their wild-type counterparts. RT-PCR expression analysis; Pseudomonas putida [Kuan 2018]

Purification:
- both isoforms A and B; Mus musculus [Neidle 2002]
- expression in Escherichia coli with N-terminal His-tag, purification protocol from inclusion bodies; Homo sapiens [Nagayoshi 2005]
- His-tag is removed by thrombin cleavage; Geobacillus kaustophilus [Pozo-Dengra 2009a]
- His6-tagged BAR is applied onto a His-Trap HP 1-ml column; Pseudomonas putida [Kino 2007]
- Ni-NTA column chromatography and Sepharcryl 200 gel filtration; Aplysia californica [Wang 2011]
- protein is purified by applying to a diethylaminoethyl sepharose fast flow column and a phenyl sepharose 6 fast flow column; Geobacillus kaustophilus [Sakai 2006]
- purified in a one-step procedure by immobilized cobalt affinity chromatography; Geobacillus kaustophilus [Pozo-Dengra 2009b]
- recombinant C-terminally His-tagged enzyme from Escherichia coli strain BL21(DE3) pLysS by nickel affinity chromatography; Escherichia coli, Bacillus subtilis [Miyamoto 2017]
- recombinant enzyme expressed in insect cells; Mus musculus [Strisovsky 2003]
- recombinant His-tagged enzyme from Escherichia coli strain BL21 by nickel affinity chromatography and dialysis; Glutamicibacter nicotianae, Achromobacter obae, Sinorhizobium medicae, Sinorhizobium meliloti, Janibacter sp. HTCC2649, Mesorhizobium opportunistum, Mycolicibacterium vanbaalenii, Brucella anthropi, Citreicella sp. SE45 [Payoungkiattikun 2015]
- recombinant His6-tagged wild-type and mutant enzymes from Escherichia coli strain BL21(DE3) by nickel affinity chromatography and dialysis, to homogeneity; Latilactobacillus sakei [Kato 2018]
- recombinant soluble enzyme BAR from Escherichia coli strain BL21(DE3) by heat treatment at 90°C for 20 min, ammonium sulfate fractionation, and hydrophobic interaction chromatography, dialysis, anion echange chromatography, and again dialysis; Pyrococcus horikoshii [Kawakami 2017]
- two enzyme lyophilisates of different purity are obtained from which the crude is sufficient for the racemization of methionine and the pure is used for asparagine; Pseudomonas putida [Würges 2009]
- using Ni-NTA chromatography; Pseudomonas taetrolens [Matsui 2009]

Application:
- analysis (simple procedure for in situ analysis of stereospecificity of C-4 hydrogen transfer of NADH by an NAD-dependent dehydrogenase by combination with amino acid racemase, EC 5.1.1.10, and L-leucine dehydrogenase, EC 1.4.1.9); Bacteria [Esaki 1989]
- biotechnology (an enzyme lyophilisate of amino acid racemase from Pseudomonas putida is used for in situ racemization. Crystallization experiments accompanied by enzymatic racemization lead to a significant increase of crystallized L-Asn); Pseudomonas putida [Wuerges 2009]
- biotechnology (since commercially available D-Trp is chemically synthesized and expensive a mutant BAR protein might represent an effective method to synthesize D-Trp); Pseudomonas putida [Kino 2007]
- diagnostics (broad-specificity amino acid racemase is a non-antibiotic selectable marker for transgenic plants and can be used in the development of genetically modified plants without using antibiotic resistance marker genes. Selection with different amino acid enantiomers using Bsar, Bsar-R174A and Bsar-R174K gene as selectable markers, overview); Pseudomonas putida [Kuan 2018]
- synthesis (enzymatic production of L-Trp from DL-Ser and indole by a coupled reaction of tryptophan synthase and amino acid racemase); Pseudomonas putida [Ishiwata 1990]
- synthesis (the enzyme might be useful for applications in dynamic kinetic resolution for D- or L-amino acid production); Glutamicibacter nicotianae, Achromobacter obae, Sinorhizobium medicae, Sinorhizobium meliloti, Janibacter sp. HTCC2649, Mesorhizobium opportunistum, Mycolicibacterium vanbaalenii, Brucella anthropi, Citreicella sp. SE45 [Payoungkiattikun 2015]
- synthesis (the high reactivity toward Trp and Tyr, as well as extremely high thermostability, is likely a major advantage of using BAR for biochemical conversion of these aromatic amino acids); Pyrococcus horikoshii [Kawakami 2017]

Names used:
- cf. EC 5.1.1.15; Glutamicibacter nicotianae, Achromobacter obae, Sinorhizobium medicae, Sinorhizobium meliloti, Janibacter sp. HTCC2649, Mesorhizobium opportunistum, Mycolicibacterium vanbaalenii, Brucella anthropi, Citreicella sp. SE45 [Payoungkiattikun 2015]
- cf. EC 5.1.1.5; Lacticaseibacillus paracasei [Wang 2016]
- AAR; Pyrococcus horikoshii, Lacticaseibacillus paracasei [Kawakami 2015, Kawakami 2017, Wang 2016]
- ACL racemase; Glutamicibacter nicotianae, Achromobacter obae, Sinorhizobium medicae, Sinorhizobium meliloti, Janibacter sp. HTCC2649, Mesorhizobium opportunistum, Mycolicibacterium vanbaalenii, Brucella anthropi, Citreicella sp. SE45 [Payoungkiattikun 2015]
- amino acid racemase; Pseudomonas taetrolens, Pseudomonas putida, Pyrococcus horikoshii, Lacticaseibacillus paracasei [Matsui 2009, Wuerges 2009, Würges 2009, Kawakami 2017, Wang 2016]
- amino-acid racemase; Pseudomonas putida [Bechtold 2007]
- ArgR; Pseudomonas taetrolens [Matsui 2009]
- BAR; Pyrococcus horikoshii [Kawakami 2017]
- broad specificity amino acid racemase; Pseudomonas putida [Kino 2007]
- broad substrate specificity amino acid racemase; Pyrococcus horikoshii [Kawakami 2017]
- broad-specificity amino acid racemase; Pseudomonas putida [Kuan 2018]
- broad-spectrum amino acid racemase; Escherichia coli, Bacillus subtilis [Miyamoto 2017]
- Bsar; Pseudomonas putida [Kuan 2018]
- D-amino acid racemase 1; Aplysia californica [Wang 2011]
- DAR1; Aplysia californica [Wang 2011]
- GkNSAAR; Geobacillus kaustophilus [Pozo-Dengra 2009a, Pozo-Dengra 2009b]
- LACBS_00576 (locus name); Latilactobacillus sakei [Kato 2018]
- MalY; Latilactobacillus sakei [Kato 2018]
- N-succinylamino acid racemase; Geobacillus kaustophilus [Sakai 2006, Pozo-Dengra 2009a, Pozo-Dengra 2009b]
- NSAR; Geobacillus kaustophilus [Sakai 2006]
- patB; Latilactobacillus sakei [Kato 2018]
- PH0138; Pyrococcus horikoshii [Kawakami 2015, Kawakami 2017]
- PLP-independent amino acid racemase; Escherichia coli, Bacillus subtilis [Miyamoto 2017]
- RacX; Bacillus subtilis [Miyamoto 2017]
- YgeA; Escherichia coli [Miyamoto 2017]

References:
[Soda 1969] Soda, K.; Osumi, T. Crystalline amino acid racemase with low substrate specificity (1969), Biochem. Biophys. Res. Commun., 35, 363-368.
[Soda 1971] Soda, K.; Osumi, T. Amino acid racemase (Pseudomonas striata) (1971), Methods Enzymol., 17, 629-636.
[Roise 1984] Roise, D.; Soda, K.; Yagi, T.; Walsh, C.T. Inactivation of the Pseudomonas striata broad specificity amino acid racemase by D and L isomers of beta-substituted alanines: kinetics, stoichiometry, active site peptide, and mechanistic studies (1984), Biochemistry, 23, 5195-5201.
[Inagaki 1987] Inagaki, K.; Tanizawa, K.; Tanaka, H.; Soda, K. Purification and characterization of amino acid racemase with very broad substrate specificity from Aeromonas caviae (1987), Agric. Biol. Chem., 51, 173-180.
[Asano 1988] Asano, Y.; Endo, K. Amino acid racemase with broad substrate specificity, its properties and use in phenylalanine racemization (1988), Appl. Microbiol. Biotechnol., 29, 523-527.
[Ishiwata 1990] Ishiwata, K.I.; Fukuhara, N.; Shimada, M.; Makiguchi, N.; Soda, K. Enzymatic production of L-tryptophan from DL-serine and indole by a coupled reaction of tryptophan synthase and amino acid racemase (1990), Biotechnol. Appl. Biochem., 12, 141-149.
[Inagaki 1984] Inagaki, K.; Tanizawa, K.; Tanaka, H.; Soda, K. Purification and properties of amino acid racemase from Aeromonas punctata subsp. caviae (1984), Prog. Clin. Biol. Res., 144A, 355-363.
[Esaki 1989] Esaki, N.; Shimoi, H.; Nakajima, N.; Oshima, T.; Tanaka, H.; Soda, K. Enzymatic in situ determination of stereospecificity of NAD-dependent dehydrogenases (1989), J. Biol. Chem., 264, 9750-9752.
[Strisovsky 2003] Strisovsky, K.; Jiraskova, J.; Barinka, C.; Majer, P.; Rojas, C.; Slusher, B.S.; Konvalinka, J. Mouse brain serine racemase catalyzes specific elimination of L-serine to pyruvate (2003), FEBS Lett., 535, 44-48.
[Neidle 2002] Neidle, A.; Dunlop, D.S. Allosteric regulation of mouse brain serine racemase (2002), Neurochem. Res., 27, 1719-1724.
[Nagayoshi 2005] Nagayoshi, C.; Ishibashi, M.; Kita, Y.; Matsuoka, M.; Nishimoto, I.; Tokunaga, M. Expression, refolding and characterization of human brain serine racemase in Escherichia coli with N-terminal His-tag (2005), Protein Pept. Lett., 12, 487-490.
[Kino 2007] Kino, K.; Sato, M.; Yoneyama, M.; Kirimura, K. Synthesis of DL-tryptophan by modified broad specificity amino acid racemase from Pseudomonas putida IFO 12996 (2007), Appl. Microbiol. Biotechnol., 73, 1299-1305.
[Sakai 2006] Sakai, A.; Xiang, D.F.; Xu, C.; Song, L.; Yew, W.S.; Raushel, F.M.; Gerlt, J.A. Evolution of enzymatic activities in the enolase superfamily: N-succinylamino acid racemase and a new pathway for the irreversible conversion of D- to L-amino acids (2006), Biochemistry, 45, 4455-4462.
[Bechtold 2007] Bechtold, M.; Makart, S.; Reiss, R.; Alder, P.; Panke, S. Model-based characterization of an amino acid racemase from Pseudomonas putida DSM 3263 for application in medium-constrained continuous processes (2007), Biotechnol. Bioeng., 98, 812-824.
[Matsui 2009] Matsui, D.; Oikawa, T.; Arakawa, N.; Osumi, S.; Lausberg, F.; Staebler, N.; Freudl, R.; Eggeling, L. A periplasmic, pyridoxal-5-phosphate-dependent amino acid racemase in Pseudomonas taetrolens (2009), Appl. Microbiol. Biotechnol., 83, 1045-1054.
[Pozo-Dengra 2009a] Pozo-Dengra, J.; Martinez-Rodriguez, S.; Contreras, L.M.; Prieto, J.; Andujar-Sanchez, M.; Clemente-Jimenez, J.M.; Las Heras-Vazquez, F.J.; Rodriguez-Vico, F.; Neira, J.L. Structure and conformational stability of a tetrameric thermostable N-succinylamino acid racemase (2009), Biopolymers, 91, 757-772.
[Wuerges 2009] Wuerges, K.; Petrusevska-Seebach, K.; Elsner, M.P.; Luetz, S. Enzyme-assisted physicochemical enantioseparation processes-Part III: Overcoming yield limitations by dynamic kinetic resolution of asparagine via preferential crystallization and enzymatic racemization (2009), Biotechnol. Bioeng., 104, 1235-1239.
[Würges 2009] Würges, K.; Petrusevska, K.; Serci, S.; Wilhelm, S.; Wandrey, C.; Seidel-Morgenstern, A.; Elsner, M.; Lütz, S. Enzyme-assisted physicochemical enantioseparation processes: Part I. Production and characterization of a recombinant amino acid racemase (2009), J. Mol. Catal. B, 58, 10-16.
[Pozo-Dengra 2009b] Pozo-Dengra, J.; Martínez-Gómez, A.; Martínez-Rodríguez, S.; Clemente-Jiménez, J.; Rodríguez-Vico, F.; Heras-Vázquez, F. Racemization study on different N-acetylamino acids by a recombinant N-succinylamino acid racemase from Geobacillus kaustophilus CECT4264 (2009), Process Biochem., 44, 835-841.
[Wang 2011] Wang, L.; Ota, N.; Romanova, E.V.; Sweedler, J.V. A novel pyridoxal 5'-phosphate-dependent amino acid racemase in the Aplysia californica central nervous system (2011), J. Biol. Chem., 286, 13765-13774.
[Kawakami 2015] Kawakami, R.; Ohmori, T.; Sakuraba, H.; Ohshima, T. Identification of a novel amino acid racemase from a hyperthermophilic archaeon Pyrococcus horikoshii OT-3 induced by D-amino acids (2015), Amino Acids, 47, 1579-1587 .
[Kawakami 2017] Kawakami, R.; Sakuraba, H.; Ohmori, T.; Ohshima, T. First characterization of an archaeal amino acid racemase with broad substrate specificity from the hyperthermophile Pyrococcus horikoshii OT-3 (2017), J. Biosci. Bioeng., 124, 23-27 .
[Miyamoto 2017] Miyamoto, T.; Katane, M.; Saitoh, Y.; Sekine, M.; Homma, H. Identification and characterization of novel broad-spectrum amino acid racemases from Escherichia coli and Bacillus subtilis (2017), Amino Acids, 49, 1885-1894 .
[Payoungkiattikun 2015] Payoungkiattikun, W.; Okazaki, S.; Nakano, S.; Ina, A.; H-Kittikun, A.; Asano, Y. In silico identification for alpha-amino-epsilon-caprolactam racemases by using information on the structure and function relationship (2015), Appl. Biochem. Biotechnol., 176, 1303-1314 .
[Wang 2016] Wang, X.; Yang, L.; Cao, W.; Ying, H.; Chen, K.; Ouyang, P. Efficient production of enantiopure D-lysine from L-lysine by a two-enzyme cascade system (2016), Catalysts, 6, 168-178 .
[Kato 2018] Kato, S.; Oikawa, T. A novel bifunctional amino acid racemase with multiple substrate specificity, malY from Lactobacillus sakei LT-13 Genome-based identification and enzymological characterization (2018), Front. Microbiol., 9, 403 .
[Kuan 2018] Kuan, Y.; Thiruvengadam, V.; Lin, J.; Liu, J.; Chen, T.; Wu, H.; Wang, W.; Chen, L. Broad-specificity amino acid racemase, a novel non-antibiotic selectable marker for transgenic plants (2018), Plant Biotechnol. Rep., 12, 27-38 .